# Nucleoside diphosphate kinase 6 (Nucleoside diphosphate kinase, UniProt Q29QG0)

Organism: not recorded
EC: 2.7.4.6

## Reactions catalysed
Uridine triphosphate + Adenosine diphosphate <=> Uridine 5'-diphosphate + Adenosine triphosphate
Cytidine triphosphate + Adenosine diphosphate <=> CDP + Adenosine triphosphate
dCDP + Adenosine triphosphate => dCTP + Adenosine diphosphate
dTDP + Adenosine triphosphate <=> Thymidine 5'-triphosphate + Adenosine diphosphate
Deoxyuridine triphosphate + Adenosine diphosphate => dUDP + Adenosine triphosphate